IRF5
Type: protein
Organism: Homo sapiens
Identifier: Q13568
Protein name: Interferon regulatory factor 5

Curated causal relations that act on it:
1. IKBKB (Inhibitor of nuclear factor kappa-B kinase subunit beta) up-regulates the activity of IRF5 by phosphorylation at Ser446 (DSIRLQIsNPDLKDR).
  Evidence (PMID 25326420; Homo sapiens): Here we present evidence that the kinase IKKbeta phosphorylates and activates IRF5 in response to stimulation in several inflammatory pathways, including those emanated from Toll like receptors and retinoic acid inducible gene I like receptors. Recombinant IKKβ phosphorylated IRF5 at Ser-445 in vitro, and a point mutation of this serine abolished IRF5 activation and cytokine production.
2. RIPK2 (Receptor-interacting serine/threonine-protein kinase 2) up-regulates IRF5 by phosphorylation at Ser435 (EMFSGELsWSADSIR), Ser446 (DSIRLQIsNPDLKDR).
  Evidence (PMID 22412986; Homo sapiens): Activation of interferon regulatory factor 5 by site specific phosphorylation. Phosphorylation of carboxyl serines 451 and 462 appear the primary trigger of irf5 function in nuclear accumulation, transcription, and apoptosis. Rip2 activation of the irf5 aspartic acid substitutions showed a similar positive effect of s451d and s462d function in this assay
3. TBK1 (Serine/threonine-protein kinase TBK1) up-regulates IRF5 by phosphorylation at Ser293 (VELFGPIsLEQVRFP), Ser158 (QRMLPSLsLTEDVKW).
  Evidence (PMID 22412986; Homo sapiens): Activation of interferon regulatory factor 5 by site specific phosphorylation. Although the gene induction by irf5 in the presence of tbk-1 was modest, phosphorylation by tbk-1 produced a significant shift in the mobility of irf5 in sds-page. For this reason we identified the residues that are phosphorylated on irf5 by tbk-1 with mass spectrometry. Ser-158 and ser-309 were found to be phosphorylated
4. STAT5A (Signal transducer and activator of transcription 5A) increases the expression of IRF5 by transcriptional regulation.
  Evidence (PMID 25506346; Homo sapiens, macrophage): The GM-CSF receptor forms a dodecamer structure and recruits JAK2, leading to the activation of STAT5, extracellular signal-regulated kinase (ERK), V-Akt murine thymoma viral oncogene homolog 1 (AKT), and the nuclear translocation of NF-kappaB and IRF5
5. IRF4 (Interferon regulatory factor 4) down-regulates the activity of IRF5.
  Evidence (PMID 22378047; Homo sapiens, macrophage): IL-4-induced c-Myc activity controls a subset of M2-associated genes. IL-4 also induces the M2-polarizing JMJD3-IRF4 axis to inhibit IRF5-mediated M1 polarization.
6. CHUK (Inhibitor of nuclear factor kappa-B kinase subunit alpha) down-regulates the activity of IRF5 by phosphorylation.
  Evidence (PMID 19786094; Homo sapiens): These data indicate that in context of MyD88 signaling pathway IKKalpha suppresses IRF-5 activation. These data showed that the IKKα phosphorylates IRF-5 and that IKKα mediated phosphorylation stimulates formation of IRF-5 dimers.
7. LYN (Tyrosine-protein kinase Lyn) down-regulates the activity of IRF5 by phosphorylation at Tyr313 (PSDKQRFyTNQLLDV), Tyr335 (QLQGQDLyAIRLCQC).
  Evidence (PMID 30515152; Homo sapiens): Lyn kinase phosphorylates IRF5 at Y313 and Y335 but this modification was dispensable as transactivation ability of the double mutant IRF5 (YY313, 335FF) was still inhibited by Lyn (116). These data show that Lyn negatively regulates IRF5 transcriptional activity via a mechanism independent of its kinase activity and possibly via a direct interaction of Lyn with IRF5.
  Evidence (PMID 30515152; Homo sapiens): Lyn kinase phosphorylates IRF5 at Y313 and Y335 but this modification was dispensable as transactivation ability of the double mutant IRF5 (YY313, 335FF) was still inhibited by Lyn ( xref ). These data show that Lyn negatively regulates IRF5 transcriptional activity via a mechanism independent of its kinase activity and possibly via a direct interaction of Lyn with IRF5.
  Evidence (PMID 27521268; Homo sapiens, HEK-293T cell): Lyn Kinase Suppresses the Transcriptional Activity of IRF5. Here, we found that Lyn physically interacted with IRF5 to inhibit ubiquitination and phosphorylation of IRF5 in the TLR-MyD88 pathway, thereby suppressing the transcriptional activity of IRF5 in a manner independent of Lyn's kinase activity.